Operon: ssb
Species: Escherichia coli K-12 MG1655
Database: RegulonDB 14.5
Location: 4274125-4274661, forward strand
Promoter sequences: the transcription start is the capital letter

Genes in order:
1. ssb (b4059): ssDNA-binding protein

Transcription units:
- ssb, from promoter ssbp2 (sigma70), start -45 from ssb, sequence tttgtttcccggaaccgaggtcacaacatagtaaaagcgctattggtaatggtacaatcgCgcgtttacacttattcagaa; repressed by ArcA-phosphorylated. Weak evidence, PMID 2991853.
- ssb, from promoter ssbp1 (sigma70), start -33 from ssb, sequence aaccgaggtcacaacatagtaaaagcgctattggtaatggtacaatcgcgcgtttacactTattcagaacgatttttttca; repressed by ArcA-phosphorylated. Weak evidence, PMID 2991853, 36142827.
- ssb, from promoter ssbp3 (sigma70), start -114 from ssb, sequence attgacctgaatgaatatacagtattggaatgcattacccggagtgttgtgtaacaatgtCtggccaggtttgtttcccgg; repressed by ArcA-phosphorylated, LexA. Unrated evidence, PMID 1917872.
